Ortholog: two-component system, LytTR family, sensor histidine kinase LytS
KEGG ortholog K07704
Symbol: lytS
EC: 2.7.13.3

## Pathways
- Two-component system (map02020)

## Functional classification
- KEGG Orthology (KO) > Brite Hierarchies > Protein families: metabolism > Protein kinases
- KEGG Orthology (KO) > Brite Hierarchies > Protein families: signaling and cellular processes > Two-component system
- Enzymes > 2. Transferases > 2.7  Transferring phosphorus-containing groups > 2.7.13  Protein-histidine kinases > 2.7.13.3  histidine kinase
- Protein kinases > Histidine kinases > LytTR family [OT]
- Two-component system > LytTR family > LysS-LysR

## Genes in model organisms
- Bacillus subtilis subsp. subtilis 168: lytS

## Cross-references
- COG: COG3275
- GO: 0000155

## References
- Brunskill EW and Bayles KW. Identification and molecular characterization of a putative regulatory locus that affects autolysis in Staphylococcus aureus. J Bacteriol 178:611-8 (1996) PMID:8550490
- Chatfield CH et al. The putative autolysin regulator LytR in Streptococcus mutans plays a role in cell division and is growth-phase regulated. Microbiology 151:625-31 (2005) doi:10.1099/mic.0.27604-0
